Caption: Expression profiles of JA signaling pathway genes response to S. delphinii after MeJA pre-treated. Heat map showing expression pattern of DcCOI, DcJAZ, DcMYC, and JA pathway marker genes (DcPR3, DcLOX2, DcTAT3, and DcVSP2) in leaves under different treatments. CK: control. P1: 24 h post inoculated with S. delphinii. JA: pre-treated by MeJA for 4 h and then inoculated with sterile distilled water for 24 h. P1 + JA: pre-treated by MeJA for 4 h and then inoculated with S. delphinii for 24 h. The log2 transformations of the expression values were used to generate the heat map with TBtools software
Paper: JA signal-mediated immunity of Dendrobium catenatum to necrotrophic Southern Blight pathogen. Cong Li, et al. BMC Plant Biol. 2021;21:360. PMC8344041, F8
Pathway figure: JA signal-mediated immunity of Dendrobium catenatum to necrotrophic Southern Blight pathogen
